# CYRIA
Organism: Homo sapiens
Identifier: Q9H0Q0
Protein name: CYFIP-related Rac1 interactor A

Regulation collected from pathway and interaction resources:
- AR (Androgen receptor) regulates transcription of CYRIA [HTRIdb; PMID 20610535]

Intercellular roles and location: intracellular